MNXR167729: reaction in the MetaNetX namespace

Reaction: 1-O-octadecyl-sn-glycero-3-phosphocholine + H2O = H(+) + phosphocholine + 1-O-octadecyl-sn-glycerol
Mass and charge balanced.
Compounds:
- 1-O-octadecyl-sn-glycero-3-phosphocholine (MNXM1106897; chebi:75216), C26H56NO6P, charge 0, SMILES CCCCCCCCCCCCCCCCCCOC[C@@H](O)COP(=O)([O-])OCC[N+](C)(C)C
- H2O (WATER; mnx:WATER), H2O, charge 0, SMILES [H]O[H]
- H(+) (MNXM1; mnx:PROTON), H, charge 1, SMILES [H+]
- phosphocholine (MNXM229; chebi:295975), C5H13NO4P, charge -1, SMILES C[N+](C)(C)CCOP(=O)([O-])[O-]
- 1-O-octadecyl-sn-glycerol (MNXM736043; chebi:74001), C21H44O3, charge 0, SMILES CCCCCCCCCCCCCCCCCCOC[C@@H](O)CO

The same reaction in each source database:
- Rhea 39923: 1-O-octadecyl-sn-glycero-3-phosphocholine + H2O = 1-O-octadecyl-sn-glycerol + phosphocholine + H(+)
